Pathway figure: DEGs associated with leaf colour formation
Paper: Deletion of the gene encoding the magnesium chelatase I subunit resulted in a novel wheat leaf colour mutant. Fei Qi, et al. Plant Biotechnol J. 2025 Oct;23(10). PMC12483974, F6
Automatic matches of the figure's words to Homo sapiens gene names (unchecked): POR, PPOX, ALAD

Caption: DEGs associated with leaf colour formation. (a) Schematic of the Chl biosynthetic pathway. The uppercase letters indicate enzymes and genes that encode enzymes. (b–g) Expression of genes at the transcriptomic level. A, C: Different groups according to RNA‐seq data. (h) Chloroplast structure diagram. (i–k) Expression of genes at the transcriptomic level
